Regulon: NsrR regulon
Species: Gluconobacter oxydans 621H
Database: RegPrecise 3
Biological process: Nitrosative stress response
Effector: Nitric oxide
Regulator family: Rrf2
Regulator locus tag: GOX0860
Regulog: NsrR - Rhodospirillales
Regulator type: Transcription factor
Regulation mode: repressor
Size: 2 genes in 2 operons
Method: comparative genomics reconstruction; positions are relative to the first gene's start codon

Regulated operons:
- hmp. Site: GATGTATTTCAAATAAACC at -35 (score 5.4). Genes: hmp (GOX0861): Flavohemoprotein (Hemoglobin-like protein) (Flavohemoglobin) (Nitric oxide dioxygenase) (EC 1.14.12.17).
- nsrR. Site: GGTTTATTTGAAATACATC at -64 (score 5.4). Genes: nsrR (GOX0860): Nitrite-sensitive transcriptional repressor NsrR.
